Class: catalytic receptor

Ligands:
- Endogenous: IL-10 [IL10] (agonist; human)

Target: Interleukin-10 receptor
Family: IL-10 receptor family
Subunits: Interleukin 10 receptor, α subunit|Interleukin 10 receptor, β subunit